A compound

## Properties
* Formula: C15H12O6
* Exact mass: 288.0634
* Mol weight: 288.25

## Classification
* Lipids > PK  Polyketides > PK12 Flavonoids > PK1214 Flavanones

Name of this compound: Carthamidin
KEGG compound C16940

## Cross-references
* CAS: 479-54-9
* PubChem: 96023429
* LIPIDMAPS: LMPK12140618
* KNApSAcK: C00008230
* NIKKAJI: J1.761.577G
